RNA terminal-2',3'-cyclic-phosphate (cpd12517) in ModelSEED biochemistry

formula C15H21O18P3R3, charge -3, mass 585.0

KEGG C04312

Formed in:
- ATP + RNA 3'-terminal-phosphate <=> PPi + AMP + RNA terminal-2',3'-cyclic-phosphate (rxn06634, EC 6.5.1.4)
- GTP + RNA 3'-terminal-phosphate <=> PPi + GMP + RNA terminal-2',3'-cyclic-phosphate (rxn40308, EC 6.5.1.5)